Iloprost
Homo sapiens, Comparative Toxicogenomics Database, MeSH D016285

Iloprost results in increased expression of mRNA:
- ANGPT1, ANGPT2, FGF2 (PMID 16373414)
- ID1 (PMID 20522807)

Iloprost results in decreased expression of protein:
- IL1B, IL6, SELL (PMID 16363279)

Iloprost results in increased expression of protein:
- ID1 (PMID 20522807)

Iloprost binds to protein:
- PTGIR (PMID 11895442)

Interactions in context:
- RTKI cpd inhibits the reaction [Iloprost results in increased expression of ANGPT1 mRNA] (PMID 16373414)
- RTKI cpd inhibits the reaction [Iloprost results in increased expression of ANGPT2 mRNA] (PMID 16373414)
- Iloprost inhibits the reaction [BMP4 protein results in increased expression of SMAD6 mRNA] (PMID 20522807)
- Iloprost promotes the reaction [BMP4 protein results in increased expression of ID1 mRNA] (PMID 20522807)
- Iloprost promotes the reaction [BMP4 protein results in increased expression of ID1 protein] (PMID 20522807)
- Iloprost inhibits the reaction [BMPR2 gene mutant form results in decreased expression of ID1 protein] (PMID 20522807)
- RTKI cpd inhibits the reaction [Iloprost results in increased expression of FGF2 mRNA] (PMID 16373414)
- N-(2-(4-bromocinnamylamino)ethyl)-5-isoquinolinesulfonamide inhibits the reaction [Iloprost results in increased expression of ID1 mRNA] (PMID 20522807)
- 2-(2-amino-3-methoxyphenyl)-4H-1-benzopyran-4-one inhibits the reaction [Iloprost results in increased phosphorylation of and results in increased activity of MAPK1 protein] (PMID 16373414)
- Iloprost results in increased phosphorylation of and results in increased activity of MAPK1 protein (PMID 16373414)
- RTKI cpd inhibits the reaction [Iloprost results in increased phosphorylation of and results in increased activity of MAPK1 protein] (PMID 16373414)
- 2-(2-amino-3-methoxyphenyl)-4H-1-benzopyran-4-one inhibits the reaction [Iloprost results in increased phosphorylation of and results in increased activity of MAPK3 protein] (PMID 16373414)
- Iloprost results in increased phosphorylation of and results in increased activity of MAPK3 protein (PMID 16373414)
- RTKI cpd inhibits the reaction [Iloprost results in increased phosphorylation of and results in increased activity of MAPK3 protein] (PMID 16373414)
- Iloprost binds to and results in increased activity of PTGDR protein (PMID 9579725)
- Iloprost inhibits the reaction [Prostaglandin D2 binds to PTGDR protein] (PMID 9579725)

Effects on cell and tissue processes:
- Iloprost binds to and results in increased cAMP biosynthetic process, in HEK293 Cells (PMID 9579725)
- ID1 promotes the reaction [Iloprost results in decreased cell population proliferation], in Pulmonary Artery, Muscle, Smooth, Vascular, Cells, Cultured (PMID 20522807)
- Iloprost inhibits the reaction [BMPR2 gene mutant form inhibits the reaction [BMP4 protein results in decreased cell population proliferation]], in Pulmonary Artery, Muscle, Smooth, Vascular, Cells, Cultured (PMID 20522807)
- Iloprost promotes the reaction [BMP4 protein results in decreased cell population proliferation], in Pulmonary Artery, Muscle, Smooth, Vascular, Cells, Cultured (PMID 20522807)
- Iloprost results in decreased cell population proliferation, in Pulmonary Artery, Muscle, Smooth, Vascular, Cells, Cultured (PMID 20522807)
- [aristolochic acid I affects cellular metabolic process] which results in decreased abundance of Iloprost, in Kidney, Cell Line (PMID 33212167)
